Protein: Zc3h12a (zinc finger CCCH type containing 12A)
Species: Mus musculus
Database: PhosphoSitePlus regulatory sites
Protein type: EC 3.1.-.-; Hydrolase
UniProt: Q5D1E7

Modified sites with a known effect (4):
- S435 phosphorylation: TSQECLDsGIGSLES | function: protein degradation; molecular association, regulation; ubiquitination; phosphorylation | process: RNA stability, induced; transcription, induced | protein binding: BTRC (induced) | note: phosphorylation followed by degradation of ZC3H12A (aka regnase-1) augments IL-6 mRNA stability; induces phosphorylation of STAT3 | PMID 22037600; 31072819
- S439 phosphorylation: CLDSGIGsLESQMSE | function: protein degradation; molecular association, regulation; ubiquitination; phosphorylation | process: RNA stability, induced; transcription, induced | protein binding: BTRC (induced) | note: phosphorylation followed by degradation of ZC3H12A (aka regnase-1) augments IL-6 mRNA stability; induces phosphorylation of STAT3 | PMID 22037600; 31072819; 34636324
- S494 phosphorylation: AMGAGHFsVPTDYVP | function: protein stabilization; molecular association, regulation; intracellular localization | process: RNA stability, induced | protein binding: 14-3-3 beta (induced); MCPIP1 (disrupted) | other binding: RNA (disrupted) | PMID 31072819; 34636324
- S513 phosphorylation: YPSREYWsEPYPLPP | function: protein degradation; protein stabilization; molecular association, regulation; intracellular localization | process: RNA stability, induced | protein binding: 14-3-3 beta (induced); MCPIP1 (disrupted) | other binding: RNA (disrupted) | PMID 31072819; 34636324
